An enzyme

## Reaction
- 5,6,7,8-tetrahydromethanopterin + oxidized acceptor = 7,8-dihydromethanopterin + reduced acceptor

## Reactions in KEGG
- 5,6,7,8-Tetrahydromethanopterin + Acceptor <=> 7,8-Dihydromethanopterin + Reduced acceptor (R10802)

## Substrates
- 5,6,7,8-tetrahydromethanopterin; oxidized acceptor

## Products
- 7,8-dihydromethanopterin; reduced acceptor

## Pathways
- Folate biosynthesis (map00790)

This enzyme is dihydromethanopterin reductase (acceptor).
EC 1.5.99.15
Class: Oxidoreductases > Acting on the CH-NH group of donors > With unknown physiological acceptors
Systematic name: 5,6,7,8-tetrahydromethanopterin:acceptor 5,6-oxidoreductase
Also called: DmrX

## Comment
- This archaeal enzyme catalyses the last step in the biosynthesis of tetrahydromethanopterin, a folate analogue used in methanogenesis. The enzyme, characterized from the archaea Methanosarcina mazei and Methanocaldococcus jannaschii, is an iron-sulfur flavoprotein. cf. EC 1.5.1.47, dihydromethanopterin reductase [NAD(P)+].

## Orthologs
- dihydromethanopterin reductase (acceptor) (dmrX, K18853)

## History
- EC 1.5.99.15 created 2014

## References
- Wang S et al. Discovery and characterization of the first archaeal dihydromethanopterin reductase, an iron-sulfur flavoprotein from Methanosarcina mazei. J Bacteriol 196:203-9 (2014) PMID:23995635
